TNFRSF4: innate immunity interactions
Curated in InnateDB. Organism: Homo sapiens.

TNFRSF4 physically interacts with TNFRSF9 (physical interaction). anti tag coimmunoprecipitation, kidney cell line, PMID 15941918
TNFRSF4 physically interacts with TNFSF4 (physical interaction). affinity chromatography technology, PMID 8076595; x-ray crystallography, PMID 16905106
TNFRSF4 physically interacts with Tnfsf4 (physical interaction). x-ray crystallography, PMID 16905106
TNFRSF4 physically interacts with Traf1 (physical interaction). gst pull down, kidney cell line, PMID 9488716
TNFRSF4 physically interacts with Traf2 (physical interaction). anti tag coimmunoprecipitation, kidney cell line, PMID 9488716
TNFRSF4 physically interacts with Traf5 (physical interaction). anti tag coimmunoprecipitation, kidney cell line, PMID 9488716
TRAF1 physically interacts with TNFRSF4 (physical interaction). anti tag coimmunoprecipitation, kidney cell line, PMID 15941918
TRAF2 physically interacts with TNFRSF4 (physical interaction). anti tag coimmunoprecipitation, kidney cell line, PMID 15941918; two hybrid, PMID 9418902
TRAF3 physically interacts with TNFRSF4 (physical interaction). anti tag coimmunoprecipitation, kidney cell line, PMID 9488716; anti tag coimmunoprecipitation, kidney cell line, PMID 15941918
TRAF4 physically interacts with TNFRSF4 (physical interaction). anti tag coimmunoprecipitation, kidney cell line, PMID 15941918
TRAF5 physically interacts with TNFRSF4 (physical interaction). anti tag coimmunoprecipitation, kidney cell line, PMID 15941918; pull down, PMID 9488716